Protoheme biosynthesis in Geotalea uraniireducens (strain Rf4) (Geobacter uraniireducens)

Class: Porphyrin-containing compound metabolism

Sub-pathway: protoheme from protoporphyrin-IX
Step 1 of 1: Ferrochelatase, gene hemH (Gura_0173), UniProt A5GDG7, EC 4.98.1.1
  heme b + 2 H(+) = protoporphyrin IX + Fe(2+) [RHEA:22584]
  Location: Cytoplasm
  Evidence for the pathway: by sequence model
